Curated chemical-gene interactions, Comparative Toxicogenomics Database
Organism: Homo sapiens

The compound analog results in decreased activity of protein:
- CA1, CA2 (PMID 29283199)

Compound: Thiones (MeSH D013871)
